# COG1-COG8-COG5-COG6-COG7 subcomplex

Organism: Homo sapiens

## Subunits
Conserved oligomeric Golgi complex subunit 1 (COG1, UniProt Q8WTW3). Required for normal Golgi function.
Conserved oligomeric Golgi complex subunit 5 (COG5, UniProt Q9UP83). Required for normal Golgi function.
Conserved oligomeric Golgi complex subunit 6 (COG6, UniProt Q9Y2V7). Required for normal Golgi function.
Conserved oligomeric Golgi complex subunit 7 (COG7, UniProt P83436). Required for normal Golgi function.
Conserved oligomeric Golgi complex subunit 8 (COG8, UniProt Q96MW5). Required for normal Golgi function.